# YjiR - Pseudomonadaceae

Organism: Pseudomonadaceae
Source: RegPrecise 3
Regulator type: Transcription factor
Genomes: Pseudomonas putida KT2440 (1 genes); Pseudomonas aeruginosa PAO1 (1 genes); Pseudomonas fluorescens Pf-5 (1 genes); Pseudomonas syringae pv. tomato str. DC3000 (1 genes); Pseudomonas entomophila L48 (1 genes); Pseudomonas mendocina ymp (1 genes)
Most common sites: TACAGTT-(17)-TTCAGTC-(13)-TTCTGTA-(23)-ATCTGTA, TACAGAT-(17)-TTCAGGC-(13)-ATCTGTA-(23)-ACCTGTA, TACAGAT-(17)-TTCAGCA-(13)-AACTGTA-(23)-GTCTGTA, TACAGAT-(17)-TTCAGCA-(13)-TTCTGTA-(23)-ATCTGTA, TACAGAT-(17)-TTCAGCC-(13)-TTCTGTA-(23)-GTCTGTA, TACAGAT-(17)-TTCAGAT-(13)-ATCTGTA-(23)-ATCTGTC

Regulated gene orthologs, most conserved first:
- yjiS (putative cytoplasmic protein of unknown function DUF1127): 6 of 6 genomes (PP5274, PA2031, PFL_6042, PSPTO0097, PSEEN5420, Pmen_0241)

Regulator family: GntR/MocR
